Pathway figure: Inactivation of bone morphogenetic protein 2 may predict clinical outcome and poor overall survival for renal cell carcinoma through epigenetic pathways
Paper: Inactivation of bone morphogenetic protein 2 may predict clinical outcome and poor overall survival for renal cell carcinoma through epigenetic pathways. Yozo Mitsui, et al. Oncotarget. 2015 Apr 20;6(11):9577-9591. PMC4496240, F7
Automatic matches of the figure's words to Homo sapiens gene names (unchecked): BMP2, BAX, SMAD5, SMAD1, SMAD4, GADD45A, CDK2

Caption: BMP-2 expression is regulated by DNA promoter methylation. BMP-2 may cause the induction of GADD45a, p21 and p27 expression through the activation of Smad pathway. GADD45a will induce apoptosis via caspase cascade. In addition, p21 and p27 will induce cell cycle arrest by inhibiting CDK2. These cell cycle arrest and apoptotic effect may play an important role in the inhibition of tumor proliferation in RCC.
